Caption: Trypanothione pathway. a The figure shows synthesis of trypanothione from glutathione and spermidine in trypanosomatids. γ-GCS: γ-glutamylcysteine synthetase; ODC ornithine decarboxylase. b Trypanothione peroxidase pathway. Trypanothione is maintained in its reduced form by the enzyme TR which uses NADPH. The reduced trypanothione, T[SH]2 further reduces TX followed by reduction of the enzyme TP. TP catalyses final reduction of peroxides to water or alcohols
Paper: Drug targets in Leishmania. Bhavna Chawla, et al. J Parasit Dis. 2010 Apr;34(1):1-13. PMC3081701, F7
Pathway figure: Trypanothione pathway
